RHEA:42756: 16S rRNA (cytosine(1407)-C(5))-methyltransferase

Enzyme classification: EC 2.1.1.178, 16S rRNA (cytosine(1407)-C(5))-methyltransferase
Equation: cytidine(1407) in 16S rRNA + S-adenosyl-L-methionine = 5-methylcytidine(1407) in 16S rRNA + S-adenosyl-L-homocysteine + H(+)
Left side:
- cytidine(1407) in 16S rRNA: GENERIC:10223; reactive part CMP residue (CHEBI:82748, position 1407)
- S-adenosyl-L-methionine [S-adenosyl-L-methionine zwitterion]: CHEBI:59789; formula C15H23N6O5S, charge 1; SMILES C[S+](CC[C@H]([NH3+])C(=O)[O-])C[C@H]1O[C@@H](n2cnc3c(N)ncnc32)[C@H](O)[C@@H]1O
Right side:
- 5-methylcytidine(1407) in 16S rRNA: GENERIC:10224; reactive part 5-methylcytidine 5'-phosphate residue (CHEBI:74483, position 1407)
- S-adenosyl-L-homocysteine [S-adenosyl-L-homocysteine zwitterion]: CHEBI:57856; formula C14H20N6O5S, charge 0; SMILES Nc1ncnc2c1ncn2[C@@H]1O[C@H](CSCC[C@H]([NH3+])C(=O)[O-])[C@@H](O)[C@H]1O
- H(+) [hydron]: CHEBI:15378; formula H, charge 1; SMILES [H+]
Reaction SMILES (left to right): *O[C@H]1[C@@H](O)[C@H](N2C=CC(N)=NC2=O)O[C@@H]1COP(*)(=O)[O-].C[S+](CC[C@H]([NH3+])C(=O)[O-])C[C@H]1O[C@@H](N2C=NC3=C2N=CN=C3N)[C@H](O)[C@@H]1O>>*O[C@H]1[C@@H](O)[C@H](N2C=C(C)C(N)=NC2=O)O[C@@H]1COP(*)(=O)[O-].NC1=NC=NC2=C1N=CN2[C@@H]1O[C@H](CSCC[C@H]([NH3+])C(=O)[O-])[C@@H](O)[C@H]1O.[H+]
Status: approved, chemically balanced.
Cross-references: EcoCyc RXN-11593; MetaCyc RXN-11593
Specific form of: a cytidine in rRNA + S-adenosyl-L-methionine = a 5-methylcytidine in rRNA + S-adenosyl-L-homocysteine + H(+) (RHEA:61484)

Enzymes curated in Swiss-Prot (87 proteins, 87 organisms):
- Escherichia coli (strain K12): rsmF, Ribosomal RNA small subunit methyltransferase F (P76273; physiological direction left-to-right; experimental; PMID:16678201)
- Thermus thermophilus (strain ATCC 27634 / DSM 579 / HB8): rsmF, Ribosomal RNA small subunit methyltransferase F (Q5SII2; experimental; PMID:20558545)
- Aeromonas hydrophila subsp. hydrophila (strain ATCC 7966 / DSM 30187 / BCRC 13018 / CCUG 14551 / JCM 1027 / KCTC 2358 / NCIMB 9240 / NCTC 8049): rsmF, Ribosomal RNA small subunit methyltransferase F (A0KKI5; by sequence model)
- Aeromonas salmonicida (strain A449): rsmF, Ribosomal RNA small subunit methyltransferase F (A4SMI9; by sequence model)
- Aliivibrio fischeri (strain ATCC 700601 / ES114) (Vibrio fischeri): rsmF, Ribosomal RNA small subunit methyltransferase F (Q5E5C7; by sequence model)
- Aliivibrio fischeri (strain MJ11) (Vibrio fischeri): rsmF, Ribosomal RNA small subunit methyltransferase F (B5FE06; by sequence model)
- Aliivibrio salmonicida (strain LFI1238) (Vibrio salmonicida (strain LFI1238)): rsmF, Ribosomal RNA small subunit methyltransferase F (B6ELC0; by sequence model)
- Citrobacter koseri (strain ATCC BAA-895 / CDC 4225-83 / SGSC4696): rsmF, Ribosomal RNA small subunit methyltransferase F (A8AFL6; by sequence model)
- Cronobacter sakazakii (strain ATCC BAA-894) (Enterobacter sakazakii): rsmF, Ribosomal RNA small subunit methyltransferase F (A7MKH5; by sequence model)
- Enterobacter sp. (strain 638): rsmF, Ribosomal RNA small subunit methyltransferase F (A4WBJ4; by sequence model)
- Erwinia tasmaniensis (strain DSM 17950 / CFBP 7177 / CIP 109463 / NCPPB 4357 / Et1/99): rsmF, Ribosomal RNA small subunit methyltransferase F (B2VJ83; by sequence model)
- Escherichia coli (strain 55989 / EAEC): rsmF, Ribosomal RNA small subunit methyltransferase F (B7L7N7; by sequence model)
- Escherichia coli (strain ATCC 8739 / DSM 1576 / NBRC 3972 / NCIMB 8545 / WDCM 00012 / Crooks): rsmF, Ribosomal RNA small subunit methyltransferase F (B1J0Q3; by sequence model)
- Escherichia coli (strain K12 / DH10B): rsmF, Ribosomal RNA small subunit methyltransferase F (B1XHA3; by sequence model)
- Escherichia coli (strain K12 / MC4100 / BW2952): rsmF, Ribosomal RNA small subunit methyltransferase F (C4ZZJ2; by sequence model)
- Escherichia coli (strain SE11): rsmF, Ribosomal RNA small subunit methyltransferase F (B6IBR3; by sequence model)
- Escherichia coli (strain SMS-3-5 / SECEC): rsmF, Ribosomal RNA small subunit methyltransferase F (B1LD37; by sequence model)
- Escherichia coli (strain UTI89 / UPEC): rsmF, Ribosomal RNA small subunit methyltransferase F (Q1RAV2; by sequence model)
- Escherichia coli O127:H6 (strain E2348/69 / EPEC): rsmF, Ribosomal RNA small subunit methyltransferase F (B7USL2; by sequence model)
- Escherichia coli O139:H28 (strain E24377A / ETEC): rsmF, Ribosomal RNA small subunit methyltransferase F (A7ZMV8; by sequence model)
- Escherichia coli O157:H7: rsmF, Ribosomal RNA small subunit methyltransferase F (Q8XCL9; by sequence model)
- Escherichia coli O157:H7 (strain EC4115 / EHEC): rsmF, Ribosomal RNA small subunit methyltransferase F (B5YQX9; by sequence model)
- Escherichia coli O17:K52:H18 (strain UMN026 / ExPEC): rsmF, Ribosomal RNA small subunit methyltransferase F (B7NBI3; by sequence model)
- Escherichia coli O1:K1 / APEC: rsmF, Ribosomal RNA small subunit methyltransferase F (A1AC00; by sequence model)
- Escherichia coli O45:K1 (strain S88 / ExPEC): rsmF, Ribosomal RNA small subunit methyltransferase F (B7MBP2; by sequence model)
- Escherichia coli O6:H1 (strain CFT073 / ATCC 700928 / UPEC): rsmF, Ribosomal RNA small subunit methyltransferase F (Q8FGS9; by sequence model)
- Escherichia coli O6:K15:H31 (strain 536 / UPEC): rsmF, Ribosomal RNA small subunit methyltransferase F (Q0TGZ7; by sequence model)
- Escherichia coli O7:K1 (strain IAI39 / ExPEC): rsmF, Ribosomal RNA small subunit methyltransferase F (B7NS84; by sequence model)
- Escherichia coli O8 (strain IAI1): rsmF, Ribosomal RNA small subunit methyltransferase F (B7M2B1; by sequence model)
- Escherichia coli O81 (strain ED1a): rsmF, Ribosomal RNA small subunit methyltransferase F (B7MVW5; by sequence model)
- Escherichia coli O9:H4 (strain HS): rsmF, Ribosomal RNA small subunit methyltransferase F (A8A133; by sequence model)
- Escherichia fergusonii (strain ATCC 35469 / DSM 13698 / CCUG 18766 / IAM 14443 / JCM 21226 / LMG 7866 / NBRC 102419 / NCTC 12128 / CDC 0568-73): rsmF, Ribosomal RNA small subunit methyltransferase F (B7LPL0; by sequence model)
- Klebsiella pneumoniae subsp. pneumoniae (strain ATCC 700721 / MGH 78578): rsmF, Ribosomal RNA small subunit methyltransferase F (A6TB06; by sequence model)
- Klebsiella variicola (strain 342) (Klebsiella pneumoniae): rsmF, Ribosomal RNA small subunit methyltransferase F (B5XQ35; by sequence model)
- Pectobacterium atrosepticum (strain SCRI 1043 / ATCC BAA-672) (Erwinia carotovora subsp. atroseptica): rsmF, Ribosomal RNA small subunit methyltransferase F (Q6D4C8; by sequence model)
- Pectobacterium carotovorum subsp. carotovorum (strain PC1): rsmF, Ribosomal RNA small subunit methyltransferase F (C6DFU6; by sequence model)
- Photobacterium profundum (strain SS9): rsmF, Ribosomal RNA small subunit methyltransferase F (Q6LQU5; by sequence model)
- Pseudoalteromonas translucida (strain TAC 125): rsmF, Ribosomal RNA small subunit methyltransferase F (Q3IHA0; by sequence model)
- Psychromonas ingrahamii (strain DSM 17664 / CCUG 51855 / 37): rsmF, Ribosomal RNA small subunit methyltransferase F (A1SWV0; by sequence model)
- Salmonella agona (strain SL483): rsmF, Ribosomal RNA small subunit methyltransferase F (B5F3P3; by sequence model)
- Salmonella arizonae (strain ATCC BAA-731 / CDC346-86 / RSK2980): rsmF, Ribosomal RNA small subunit methyltransferase F (A9MNH4; by sequence model)
- Salmonella choleraesuis (strain SC-B67): rsmF, Ribosomal RNA small subunit methyltransferase F (Q57NF9; by sequence model)
- Salmonella dublin (strain CT_02021853): rsmF, Ribosomal RNA small subunit methyltransferase F (B5FTI4; by sequence model)
- Salmonella enteritidis PT4 (strain P125109): rsmF, Ribosomal RNA small subunit methyltransferase F (B5R2S1; by sequence model)
- Salmonella gallinarum (strain 287/91 / NCTC 13346): rsmF, Ribosomal RNA small subunit methyltransferase F (B5R8V2; by sequence model)
- Salmonella heidelberg (strain SL476): rsmF, Ribosomal RNA small subunit methyltransferase F (B4TKI0; by sequence model)
- Salmonella newport (strain SL254): rsmF, Ribosomal RNA small subunit methyltransferase F (B4SV89; by sequence model)
- Salmonella paratyphi A (strain AKU_12601): rsmF, Ribosomal RNA small subunit methyltransferase F (B5BHA6; by sequence model)
- Salmonella paratyphi A (strain ATCC 9150 / SARB42): rsmF, Ribosomal RNA small subunit methyltransferase F (Q5PHN5; by sequence model)
- Salmonella paratyphi B (strain ATCC BAA-1250 / SPB7): rsmF, Ribosomal RNA small subunit methyltransferase F (A9MV57; by sequence model)
- Salmonella paratyphi C (strain RKS4594): rsmF, Ribosomal RNA small subunit methyltransferase F (C0Q2Y5; by sequence model)
- Salmonella schwarzengrund (strain CVM19633): rsmF, Ribosomal RNA small subunit methyltransferase F (B4TY18; by sequence model)
- Salmonella typhi: rsmF, Ribosomal RNA small subunit methyltransferase F (Q8Z662; by sequence model)
- Salmonella typhimurium (strain LT2 / SGSC1412 / ATCC 700720): rsmF, Ribosomal RNA small subunit methyltransferase F (Q8ZNZ2; by sequence model)
- Serratia proteamaculans (strain 568): rsmF, Ribosomal RNA small subunit methyltransferase F (A8GDM6; by sequence model)
- Shewanella amazonensis (strain ATCC BAA-1098 / SB2B): rsmF, Ribosomal RNA small subunit methyltransferase F (A1S788; by sequence model)
- Shewanella baltica (strain OS155 / ATCC BAA-1091): rsmF, Ribosomal RNA small subunit methyltransferase F (A3D5D5; by sequence model)
- Shewanella baltica (strain OS185): rsmF, Ribosomal RNA small subunit methyltransferase F (A6WP46; by sequence model)
- Shewanella baltica (strain OS195): rsmF, Ribosomal RNA small subunit methyltransferase F (A9L4E6; by sequence model)
- Shewanella baltica (strain OS223): rsmF, Ribosomal RNA small subunit methyltransferase F (B8E968; by sequence model)
- Shewanella denitrificans (strain OS217 / ATCC BAA-1090 / DSM 15013): rsmF, Ribosomal RNA small subunit methyltransferase F (Q12MJ8; by sequence model)
- Shewanella frigidimarina (strain NCIMB 400): rsmF, Ribosomal RNA small subunit methyltransferase F (Q081I3; by sequence model)
- Shewanella halifaxensis (strain HAW-EB4): rsmF, Ribosomal RNA small subunit methyltransferase F (B0TIZ6; by sequence model)
- Shewanella loihica (strain ATCC BAA-1088 / PV-4): rsmF, Ribosomal RNA small subunit methyltransferase F (A3QDA2; by sequence model)
- Shewanella oneidensis (strain ATCC 700550 / JCM 31522 / CIP 106686 / LMG 19005 / NCIMB 14063 / MR-1): rsmF, Ribosomal RNA small subunit methyltransferase F (Q8EDY2; by sequence model)
- Shewanella pealeana (strain ATCC 700345 / ANG-SQ1): rsmF, Ribosomal RNA small subunit methyltransferase F (A8H3W2; by sequence model)
- Shewanella piezotolerans (strain WP3 / JCM 13877): rsmF, Ribosomal RNA small subunit methyltransferase F (B8CPH7; by sequence model)
- Shewanella putrefaciens (strain CN-32 / ATCC BAA-453): rsmF, Ribosomal RNA small subunit methyltransferase F (A4Y7J8; by sequence model)
- Shewanella sediminis (strain HAW-EB3): rsmF, Ribosomal RNA small subunit methyltransferase F (A8FWM8; by sequence model)
- Shewanella sp. (strain ANA-3): rsmF, Ribosomal RNA small subunit methyltransferase F (A0KW34; by sequence model)
- Shewanella sp. (strain MR-4): rsmF, Ribosomal RNA small subunit methyltransferase F (Q0HJM6; by sequence model)
- Shewanella sp. (strain MR-7): rsmF, Ribosomal RNA small subunit methyltransferase F (Q0HVX2; by sequence model)
- Shewanella sp. (strain W3-18-1): rsmF, Ribosomal RNA small subunit methyltransferase F (A1RIZ0; by sequence model)
- Shewanella woodyi (strain ATCC 51908 / MS32): rsmF, Ribosomal RNA small subunit methyltransferase F (B1KQN1; by sequence model)
- Shigella boydii serotype 18 (strain CDC 3083-94 / BS512): rsmF, Ribosomal RNA small subunit methyltransferase F (B2U477; by sequence model)
- Shigella boydii serotype 4 (strain Sb227): rsmF, Ribosomal RNA small subunit methyltransferase F (Q321Y0; by sequence model)
- Shigella dysenteriae serotype 1 (strain Sd197): rsmF, Ribosomal RNA small subunit methyltransferase F (Q32F19; by sequence model)
- Shigella flexneri: rsmF, Putative ribosomal RNA small subunit methyltransferase F (Q83RJ3; by sequence model)
- Shigella flexneri serotype 5b (strain 8401): rsmF, Ribosomal RNA small subunit methyltransferase F (Q0T529; by sequence model)
- Shigella sonnei (strain Ss046): rsmF, Ribosomal RNA small subunit methyltransferase F (Q3Z2H4; by sequence model)
- Vibrio atlanticus (strain LGP32) (Vibrio splendidus (strain Mel32)): rsmF, Ribosomal RNA small subunit methyltransferase F (B7VNJ8; by sequence model)
- Vibrio campbellii (strain ATCC BAA-1116): rsmF, Ribosomal RNA small subunit methyltransferase F (A7N0K6; by sequence model)
- Vibrio cholerae serotype O1 (strain ATCC 39315 / El Tor Inaba N16961): rsmF, Ribosomal RNA small subunit methyltransferase F (Q9KRY1; by sequence model)
- Vibrio cholerae serotype O1 (strain M66-2): rsmF, Ribosomal RNA small subunit methyltransferase F (C3LMI5; by sequence model)
- Vibrio parahaemolyticus serotype O3:K6 (strain RIMD 2210633): rsmF, Ribosomal RNA small subunit methyltransferase F (Q87PA5; by sequence model)
- Vibrio vulnificus (strain CMCP6): rsmF, Ribosomal RNA small subunit methyltransferase F (Q8D9F3; by sequence model)
- Vibrio vulnificus (strain YJ016): rsmF, Ribosomal RNA small subunit methyltransferase F (Q7MKY6; by sequence model)

Literature: PMID:16678201, PMID:20558545, PMID:16793063
